Candidate Homo sapiens genes, from OCR of the figure and alias matching: TNF, PTX3, CRP

Caption: Overview of the inflammatory mediatorsA: Inflammatory mediators with mainly proatherogenic effects are mediated by interleukin-1(IL-1), interleukin-6 (IL-6), and tumor necrosis factor-α (TNF-α) through nuclear factor kappa beta (NF-δB) signaling cascade. B: Inflammatory mediators with pleiotropic effects like cell differentiation, migration, proliferation, and apoptosis are mediated through Janus kinase/signal transducers and activators of transcription (JAK/STAT) pathway.
Paper: Inflammatory Mediators Across the Spectrum of Ankle-Brachial Index. Demet Ozkaramanli Gur, et al. J Atheroscler Thromb. 2019 Apr 1;26(4):351-361. PMC6456454, F1
Pathway figure: Inflammatory mediatorsA: Inflammatory mediators with mainly proatherogenic effects are mediated by interleukin-1(IL-1), interleukin-6 (IL-6), and tumor necrosis factorA (TNFA) through nuclear factor kappa beta (NFDB) signaling cascade
